MNXR163954: reaction in the MetaNetX namespace

Reaction: L-isoleucine-(+)-12-hydroxy-7-isojasmonate + a reduced flavin + O2 = an oxidized flavin + (+)-7-epi-12-oxojasmonoyl-L-isoleucine + 2 H2O
Not balanced or not checked.

The same reaction in each source database:
- MetaCyc RXN-18479: (+)-7-epi-12-hydroxyjasmonoyl-L-isoleucine + a reduced [NADPH-hemoprotein reductase] + dioxygen => (+)-7-epi-12-oxojasmonoyl-L-isoleucine + an oxidized [NADPH-hemoprotein reductase] + 2 H2O
